Reaction: (Z,S)-Jasmolone <=> Pyrethrolone
KEGG reaction R13650

Equation
(Z,S)-Jasmolone <=> Pyrethrolone
